Candidate Drosophila melanogaster genes, from OCR of the figure and alias matching: ss, Rh4, Rh3, melt, wts, Rh6, Rh5, Pale, gbb, dpp, daw, myo, scw, tkv, sax, babo, wit, Med

Caption: (A) The six outer photoreceptors R1-R6 all express Rh1 and are involved in motion detection and image formation in dim light. They surround the rhabdomeres of the two inner photoreceptors R7 and R8, which are located on top of each other, thus sharing the same optic path. (B) The transcription factor Ss is expressed in 65% of R7 cells (yellow cells), activating Rh4 and repressing Rh3. Ss inhibits the instructive signal from R7 to R8, allowing for the default phosphorylation and activation of Wts in R8 and subsequent expression of Rh6 and repression of Rh5. Wts makes up one half of a double-negative feedback loop that establishes and maintains R8 subtypes. The other half of the loop, Melt, is expressed in R8s downstream of the other 35% of R7 cells (pale cells). These pale R7 cells lack Ss expression, allowing for expression of Rh3 and instructive signaling to R8 (red arrow). The instructive signal likely activates Melt, which represses Wts, allowing for Rh5 expression. (C) TGFβ superfamily ligands induce oligomerization of Type I and Type II serine-threonine kinase receptors. Binding of the ligand dimer to the Type II receptor initiates its kinase activity, phosphorylating residues on the Type I receptor, which becomes activated. Type I receptors then phosphorylate members of the receptor regulated (R)-SMAD family of transcription factors, allowing them to bind co-SMADs, translocate to the nucleus and activate or repress transcription of downstream target genes. (D) The TGFβ pathway in Drosophila contains both BMP and Activin subfamilies. The BMP subfamily is composed of three ligands, Dpp, Gbb and Scw, two Type I receptors, Tkv and Sax and one R-SMAD, Mad. The Activin subfamily also contains three ligands, dActβ, Daw and Myo, but only one Type I receptor, Babo and one R-SMAD, dSmad2. Both subfamilies share the Type II receptors Punt and Wit as well as the Co-SMAD, Med.
Paper: Parallel Activin and BMP signaling coordinates R7/R8 photoreceptor subtype pairing in the stochastic Drosophila retina. Brent S Wells, et al. eLife. 2017;6:e25301. PMC5599232, F1
Pathway figure: Ommatidia architecture and the mechanisms of TGFB pathway signaling
